N-methyltyraminium (Homo sapiens): relations recorded in Recon X
The pairs below are inferred automatically from reactions and complexes. Any citations are for those, not for the pair itself.

N-methyltyraminium is produced from S-adenosyl-L-methionine [PMID 9813302, 10552930]; tyraminium [PMID 9813302, 10552930].